Acylphosphatase-1 (ACYP1, UniProt P07311)

Organism: Homo sapiens
EC: 3.6.1.7

Reactions catalysed
Acetylphosphate + Water => Acetic acid + Phosphoric acid

Function
Its physiological role is not yet clear.